CLSTN1 (calsyntenin 1)
Signalling relations curated in SPIKE. Organism: Homo sapiens.

- Interacts with: MCM3AP (Y2H) [PMID 17145710]; SETDB1 (Y2H) [PMID 17145710]; TRIP12 (Y2H) [PMID 17145710]; TOPBP1 (Y2H) [PMID 17145710]; PRNP (IP) [PMID 16713569]; APBA2 (IP) [PMID 17332754]; APBB1 (IP) [PMID 16713569, 17332754]